SynGO synapse annotation of mop
GO-CAM causal activity model. Organism: Drosophila melanogaster.
Rationale: Figure 1 and S1: Increase in synaptic neuropeptide in Myopic-overexpressing and -deficient motoneurons is not accounted for by altered DCV content, transport, or bouton size, but is consistent with an increase in synaptic DCV number. To check if the increase in neuropeptide storage stems from decreased neuropeptide secretion, the paper investigates if PTPN23 mutation/ overexpression causes an accumulation of older DCVs in boutons. Figure 2: Neuropeptide-timer construct [atrial natriuretic factor tagged with monomeric Kusabira Green Orange (ANF-mK-GO) driven by 386Y-GAL4] that converts from green to red fluorescence over hours was used. Green/red fluorescence ratios showed that PTPN23 knockdown or overexpression each produced older DCVs compared with control animals. Figure 3D and E: PTPN23 heterozygous mutant (T482/P) showed a mild change in fluorescence intensity over time for neuropeptide Dilp2-GFP indicating that PTPN23 might inhibit DCV exocytosis. Figure 3F and G: PTPN23 overexpression completely inhibits DCV exocytosis. Figure 4A-D: Neuropeptide release was induced by tonic depolarization induced by application of elevated extracellular K+. Even in strong depolarising conditions, PTPN23 RNAi and overexpression reduced the neuropeptide release significantly. Figure 4E-H: cAMP-evoked synaptic neuropeptide release was also inhibited dramatically by both RNAi and overexpression of PTPN23. This indicates that PTPN23 directly regulates DCV secretion machinery rather than an indirect regulatory effect via voltage-gated Ca2+ channel. The 'regulate' box was ticked on the basis of the residual neuropeptide release observed in PTPN23 KO (Figure 3, D and E) indicating that it regulates the process.. Experimental description: Dilp2-GFP was driven directly by the native neuronal synaptobrevin promoter to label DCVs in transgenic flies. This line was further modified by recombination with OK6-GAL4, which was used to drive UAS-Mop RNAi and overexpression constructs in motor neurons. For controls, UAS lines were crossed to the nsyb-Dilp2-GFP line without a GAL4 driver. For mop mutant studies, nsyb-Dilp2-GFP was crossed to w*; mopT482 P{neoFRT}80B/TM6B,Tb to generate a stock of w; nsyb-Dilp2-GFP/CyO; mopT482 P{neoFRT}80B/TM6B. This stock was then crossed to the mop allele y w; P{EPgy2}mopEY06090, and non-Tb larvae with the mutant combination of mopT482/P{EPgy2}mopEY06090 were selected for analysis. Experiments to determine the age of DCVs were done by using ANF tagged fluorescent timer protein monomeric mK-GO.
Gene products: mop

Annotated activities:
1. activity of mop [RNAi, immunodetection assay, over expression analysis, wide-field fluorescence microscopy: PMID 29378961]
   part of: regulation of presynaptic dense core granule exocytosis (occurs in neuromuscular junction) [PMID 29378961]